A compound

## Properties
* Formula: C22H42O4
* Exact mass: 370.3083
* Mol weight: 370.57

## Pathways
* Chemical carcinogenesis - receptor activation (map05207)

## Classification
* Endocrine disrupting compounds > Plasticizers and plastics > Phthalates

This compound is Di(2-ethylhexyl) adipate.
KEGG compound C14240
Also called: Dioctyl adipate; Diethylhexyl adipate

## Cross-references
* CAS: 103-23-1
* PubChem: 7847050
* NIKKAJI: J3.602A
